beta-Paxitriol (cpd31212) in ModelSEED biochemistry

formula C27H35NO4, charge 0, mass 437.2566; SMILES CC(C)(O)[C@H]1O[C@H]2CC[C@@]3(C)[C@@](O)(CC[C@H]4Cc5c([nH]c6ccccc56)[C@@]43C)C2=C[C@H]1O; InChIKey KIGDQFBCIVWTLT-ICMCZUSISA-N

Synonyms: 10beta-Hydroxypaxilline

KEGG C20593; MetaCyc CPD-16753

Formed in:
- Janthitrem C => beta-Paxitriol (rxn40327)
Consumed in:
- beta-Paxitriol <=> 2 H+ + Paxilline (rxn40217)
- beta-Paxitriol <=> Penitrem D (rxn40326)